EC 1.1.98.3: decaprenylphospho-beta-D-ribofuranose 2-dehydrogenase

Other names: decaprenylphosphoryl-beta-D-ribofuranose 2'-epimerase
Class: Oxidoreductases (EC 1.-.-.-) > Acting on the CH-OH group of donors (EC 1.1.-.-) > With other, known, acceptors (EC 1.1.98.-)
Reaction catalysed:
- trans,octa-cis-decaprenylphospho-beta-D-ribofuranose + FAD + H(+) = trans,octa-cis-decaprenylphospho-beta-D-erythro-pentofuranosid-2-ulose + FADH2
Rhea reactions: trans,octa-cis-decaprenylphospho-beta-D-ribofuranose + FAD + H(+) = trans,octa-cis-decaprenylphospho-beta-D-erythro-pentofuranosid-2-ulose + FADH2 (RHEA:33899)
Comments:
- The enzyme, isolated from the bacterium Mycobacterium smegmatis, is involved, along with EC 1.1.1.333 in the epimerization of trans,octacis-decaprenylphospho-beta-D-ribofuranose to trans,octacis-decaprenylphospho-beta-D-arabinofuranose, the arabinosyl donor for the biosynthesis of mycobacterial cell wall arabinan polymers.
Pathways recorded on its proteins:
- Cell wall biogenesis; cell wall polysaccharide biosynthesis (3)

Swiss-Prot proteins (3 in 3 organisms):
- Mycobacterium tuberculosis (strain ATCC 25618 / H37Rv): dprE1 (P9WJF1)
- Mycobacterium tuberculosis (strain CDC 1551 / Oshkosh): dprE1 (P9WJF0)
- Mycolicibacterium smegmatis (strain ATCC 700084 / mc(2)155) (Mycobacterium smegmatis): dprE1 (A0R607)
